Pathway figure: Overexpression of S100A7 Protects LPS-Induced Mitochondrial Dysfunction and Stimulates IL-6 and IL-8 in HaCaT Cells
Paper: Overexpression of S100A7 Protects LPS-Induced Mitochondrial Dysfunction and Stimulates IL-6 and IL-8 in HaCaT Cells. Wenyan Sun, et al. PLoS One. 2014;9(3):e92927. PMC3966836, F6
Text mining of the figure suggests these Homo sapiens genes: IL6, CXCL8, PPARGC1A, S100A7

Caption: S100A7 stimulates mitochondrial biogenesis by up-regulating PGC-1α signaling pathway. S100A7 down-regulates autophagy but promotes inflammation. The mechanism of S100A7 attenuates HaCaT cells damage induced by LPS is mediated by mitochondrial homeostasis through biogenesis and degradation to increase mitochondrial function. Mt: mitochondrion.
